Candidate Caenorhabditis elegans genes, from OCR of the figure and alias matching: daf-16, pha-4, lipl-4

Caption: Role of autophagy in nutrient-sensitive longevity pathways in the nematode C. elegans. (A) Multiple conserved longevity pathways extend life span in C. elegans by upregulating autophagy. Highlighted in blue is the germline signaling pathway, in which removal of germline stem cells extends the life span of adult worms. Germline loss can be achieved by laser ablation of germline precursor cells in the worm larvae, or by genetic mutation. (B) Model of the mechanism by the germline signaling pathway extends life span in C. elegans by coordinately regulating LIPL-4-mediated lipolysis and autophagy. These processes are likely regulated by the common upstream regulator TOR through the forkhead transcription factors DAF-16/FoxO and PHA/FoxA. These two transcription factors regulate lipid metabolism and autophagy, respectively. This model is modified from Lapierre et al., Curr Biol 2011.
Paper: Autophagy links lipid metabolism to longevity in C. elegans. Louis R Lapierre, et al. Autophagy. 2012 Jan;8(1):144-146. PMC3335999, F1
Pathway figure: Role of autophagy in nutrient-sensitive longevity pathways in the nematode C
